Type: protein
Organism: Homo sapiens

Curated causal relations that act on it:
- MARCHF9 (E3 ubiquitin-protein ligase MARCHF9) destabilizes [this protein] by ubiquitination.
  Evidence (PMID 19457934; Homo sapiens, B-lymphocyte cell line): MARCH9, a member of the RING-CH family of transmembrane E3 ubiquitin ligases, down-regulates CD4, major histocompatibility complex-I (MHC), and ICAM-1 in lymphoid cells. To identify novel MARCH9 substrates, we used high throughput flow cytometry and quantitative mass spectrometry by stable isotope labeling by amino acids in cell culture (SILAC) to determine the differential expression of plasma membrane proteins in a MARCH9-expressing B cell line. This combined approach identified 13 potential new MARCH9 targets.

Regulated entity: VAMP8
Identifier: Q9BV40
Protein name: Vesicle-associated membrane protein 8